A biosynthetic gene cluster
Organism: Staphylococcus aureus subsp. aureus NCTC 8325 (NCBI taxon 93061)
Biosynthetic class: other, non-nrp siderophore
Locus: CP000253.1, positions 2257889-2263981. Evidence linking the locus to the compound: Knock-out studies; Enzymatic assays; Heterologous expression
Annotation: completeness complete, quality questionable.

Genes, in cluster order
- sfaD (SAOUHSC_02433, ABD31455.1; 356 aa, - strand): Nonribosomal peptide synthetase independent siderophore (NIS) Synthetase. role: scaffold biosynthesis (shown by activity assay)
- sfaA (SAOUHSC_02434, ABD31456.1; 585 aa, - strand): Siderophore Transporter. role: transport; domains IucA_IucC
- sfaB (SAOUHSC_02435, ABD31457.1; 397 aa, - strand): Nonribosomal peptide synthetase independent siderophore (NIS) Synthetase. role: scaffold biosynthesis (shown by activity assay)
- sfaC (SAOUHSC_02436, ABD31458.1; 658 aa, + strand): L-ornithine Racemase. role: precursor biosynthesis; domains IucA_IucC

References: PMID 19138128, PMID 19400778

This cluster makes staphyloferrin A (MIBiG BGC0000944).

Compounds
- staphyloferrin A: C17H24N2O14, 480.1228 Da; SMILES O=C(O)[C@H](NC(CC(C(O)=O)(O)CC(O)=O)=O)CCCNC(CC(C(O)=O)(O)CC(O)=O)=O; bioactivity: siderophore